Organism: Escherichia coli K-12 MG1655
EC: 7.-.-.-
General function: electron transport chain
Specific function: Part of a membrane complex involved in electron transport. Required to maintain the reduced state of SoxR.

## Gene Ontology
Function: electron transport chain; integral component of membrane; plasma membrane

Protein: Electron transport complex subunit RsxA (rsxA, b1627, UniProt P0A766)